SynGO synapse annotation of Stk38
GO-CAM causal activity model. Organism: Rattus norvegicus.
Rationale: Fig.3: "NDR1/2's role on dendritic spine and excitatory postsynaptic development" - "Expression of dominant negative NDR1 (NDR1-KD or NDR1-AA) caused a robust increase of filopodia and atypical protrusion density together with a reduction in mushroom spine density (Figure 3A-C), indicating that NDR1 function is necessary for mushroom spine formation. In contrast, NDR1-CA drastically reduced the total dendritic protrusion density, as a result of significant reduction in mushroom spines, filopodia and stubby spines (Figure 3A-C). " - "Similar to the dominant negative effects of NDR1 mutants, NDR1siRNA + NDR2siRNA also resulted in increased filopodia and atypical protrusions and decreased mushroom spine densities, which was rescued by co-expression of siRNA resistant NDR1 (NDR1*) (Figure 3A & D)" Fig.4: "In vivo analysis of NDR1 mutants and siRNA by in utero electroporation" - " We found that NDR1-KD and NDR1siRNA + NDR2siRNA decreased dendritic spine head diameter (Figure 4G), suggesting that NDR1/2 is required for dendritic spine development in vivo". Experimental description: - "Hippocampal neurons were cultured from E19 Long-Evans rats (.." - "Timed pregnant C57Bl/6 mice were used for in utero electroporation as" - "NDR1 mouse (BC009658), NDR2 human (BC062170), AAK1 mouse (BC141176) and Rabin8 rat (Rab3IP) (BC127500) cDNAs (Open Biosystems) were cloned" The annotated gene NDR1 is also known as Stk38, a cross-reference between "NDR1 mouse (BC009658)" mentioned in supplemental materials can be found in the uniprot database at accession Q91VJ4. Here annotated is the rat ortholog thereof

Annotated activities:
1. activity of Stk38 [PMID 22445341]
   part of: postsynapse organization (occurs in glutamatergic synapse (part of hippocampal formation)) [PMID 22445341]

Gene products: Stk38